Pathway figure: Network representation of nine prioritized miRNAs and their putative target genes
Paper: Dynamic rewiring of microRNA networks in the brainstem autonomic control circuits during hypertension development in the female spontaneously hypertensive rat. Alison Moss, et al. Physiol Genomics. 2025 Oct 01;57(10). PMC12341004, F4
Candidate Homo sapiens genes, from OCR of the figure and alias matching: MIR485, CASP4, MIR132, AGTRAP, ATP6AP2, STAT3, MIR204, CPLX2, MIR146A, ACE, SV2C, SYN3, RIMS1, RIMS2, MIR150, MIR543, NR3C2

Caption: The miRNA and target gene regulatory network was constructed based on combined predictions from miRWalk and multiMiR tools. The target genes were filtered for pathways known to influence neuronal function, autonomic regulation, and hypertension development. The pathway-filtered gene set was further pruned based on the abundance of expression in one of the three brainstem regions. The nodes representing the genes are colored according to pathway annotation derived from literature and gene ontology. The size of a gene node is scaled to the number of miRNAs predicted to target that gene
